melibiose: H+/Li+/Na+ (Melibiose carrier protein, melB, UniProt P02921)

Organism: Escherichia coli K-12

Function:
Involved in transporter activity. Responsible for melibiose transport. It is capable of using hydrogen, sodium, and lithium cations as coupling cations for cotransport, depending on the particular sugar transported (symport system).

Transport:
Melibiose: Periplasmic Space => Cytosol; Hydrogen Ion: Periplasmic Space => Cytosol; transporter in Inner Membrane
Melibiose: Periplasmic Space => Cytosol; Sodium: Periplasmic Space => Cytosol; transporter in Inner Membrane
Melibiose: Periplasmic Space => Cytosol; Lithium: Periplasmic Space => Cytosol; transporter in Inner Membrane
Melibiose: Extracellular Space => Periplasmic Space; Lithium: Extracellular Space => Periplasmic Space; transporter in Outer Membrane
Melibiose: Extracellular Space => Periplasmic Space; Sodium: Extracellular Space => Periplasmic Space; transporter in Outer Membrane
Melibiose: Extracellular Space => Periplasmic Space; Hydrogen Ion: Extracellular Space => Periplasmic Space; transporter in Outer Membrane